Curated chemical-gene interactions, Comparative Toxicogenomics Database
Organism: Lumbricus rubellus

The compound results in decreased expression of mRNA:
- ABCG4, AGXT2, AMFR, AP3B2, APH1B, ARRDC2, ATP6AP2, BYSL, C1QTNF3, CDK12, CEBPB, CNTN3, COPS6, CRBN, CTR9, CYP2E1, DLL1, EIF3D, EMC1, FEZ2, GID8, HAL, HNRNPDL, HPCAL1, HSD17B6, LDAH, MYH13, NDUFA12, NELL1, NSA2, OSBPL1A, PDE3B, PIM3, RFC3, RGN, RPL10A, RSL24D1, SEC61G, SENP1, SLC30A1, TMEM38B, UBA52, USH2A, VWA5A (PMID 18522721)

The compound results in increased expression of mRNA:
- ACTG1, AGRN, ALDOA, ARF1, CALB2, CHIT1, CKM, CNN3, CTRL, FTH1, MATN3, MYL3, NOX5, PABPC1, PNLIPRP1, PRSS42P, PRSS55, PSMA6, RPL32, RPS18, RPS3, RPS7, SEC23IP, SLC25A31, SLC25A5, SLC7A4, ZNF710 (PMID 18522721)
- MT2 (PMID 15862398)

The compound affects the expression of mRNA:
- CNBP, FCGBP, KPNB1, MYH4, NOTCH1, NPC2, OAZ1, RPL5, TAGLN2, TMPRSS15, TMPRSS9, TNNI1, VAPA (PMID 18522721)

Compound: Copper (MeSH D003300)
